SynGO synapse annotation of Adgrl3
Organism: Mus musculus
Type: Gene Ontology causal activity model
Rationale: Latrophilin-3 regulates the strength of synaptic input from L2/3 to L5 as shown by knockdown of latrophilin-3 in L2/3 neurons and electrophysiological measurements in acute slices (Fig. 1). Specifically, latrophilin-3 regulates strength of synaptic input, not by changing release probability (Fig. 2) but by controlling the density of synapses formed by L2/3 axons in L5 (synapse density in L5 was reduced when latrophilin3 was lost in L2/3 neurons; Fig. 3). The latrophilin-3 Olfactomedin domain was required for binding to FLRT3 (Fig. 5), and mutant latrophilin3 lacking the Olfactomedin domain was not capable of rescuing the deficit in presynaptic density following knockdown of endogenous latrophilin-3 (Fig. 6). Experimental description: All experiments involving mice in this study were carried out in accordance with protocols approved by the IACUC at the University of California San Diego and were performed in accordance with institutional and federal guidelines. Embryonic day 16 (E16) mouse embryos from timed pregnant CD1 mice (Charles River) were injected intraventricularly with DNA
Gene products: Adgrl3

Annotated activities:
1. activity of Adgrl3 [RNAi, confocal microscopy, electrophysiology assay, microscopy, over expression analysis, patch-clamp recording: PMID 24739570]
   part of: synapse organization (occurs in glutamatergic synapse (part of neocortex)) [PMID 24739570]